6alpha-methylprednisolone
Type: chemical
Organism: Homo sapiens
Identifier: CHEBI:6888

Targets:
6alpha-methylprednisolone (chemical) up-regulates NR3C1 by chemical activation. PMID 9259419, PMID 1159081, PMID 6749443